Ortholog: transcription factor Sp9
KEGG ortholog K09199
Symbol: SP9

Functional classification:
  KEGG Orthology (KO) > Brite Hierarchies > Protein families: genetic information processing > Transcription factors
  Transcription factors > Eukaryotic type > Zinc finger > Cys2His2 SP/KLF family and related proteins

Genes in model organisms:
  Homo sapiens (human): SP9
  Mus musculus (house mouse): Sp9
  Rattus norvegicus (rat): Sp9
  Danio rerio (zebrafish): sp9

References:
  Suske G et al. Mammalian SP/KLF transcription factors: bring in the family. Genomics 85:551-6 (2005) doi:10.1016/j.ygeno.2005.01.005
